Regulator: HTATIP2 (HIV-1 Tat interactive protein 2)
Species: Homo sapiens
Database: CollecTRI2
Regulator class: candidate transcription cofactor
Content: signed links from curated resources and from text mining of abstracts (ExTRI2); counts in brackets are statements of an increase or a decrease

Activated targets (6):
- BAX (BCL2 associated X, apoptosis regulator): ExTRI2; PMID 15633220, 18972434
- SIVA1 (SIVA1 apoptosis inducing factor): ExTRI2 (2 up, 0 down); PMID 10698937
- TP53 (tumor protein p53): ExTRI2 (9 up, 0 down); PMID 18519672, 16799960, 15059324, 23178973, 15633220, 18972434
- ERBB2 (erb-b2 receptor tyrosine kinase 2): ExTRI2; PMID 22490293
- DCTN6 (dynactin subunit 6): ExTRI2; PMID 18972434
- PRKAA2 (protein kinase AMP-activated catalytic subunit alpha 2): ExTRI2; PMID 21150275

Repressed targets (26):
- FASN (fatty acid synthase): ExTRI2 (0 up, 2 down); PMID 28604762
- MYC (MYC proto-oncogene, bHLH transcription factor): ExTRI2, NTNU Curated (1 up, 3 down); PMID 15073177, 31917611, 34058054, 21150275, 15728189
- IGF1 (insulin like growth factor 1): ExTRI2, NTNU Curated (0 up, 3 down); PMID 17533366
- CCND1 (cyclin D1): ExTRI2, NTNU Curated (0 up, 4 down); PMID 25135222, 31917611, 34058054, 18972434
- TXN (thioredoxin): ExTRI2; PMID 26752068
- SREBF1 (sterol regulatory element binding transcription factor 1): ExTRI2 (0 up, 2 down); PMID 28604762
- SNAI1 (snail family transcriptional repressor 1): ExTRI2 (1 up, 3 down); PMID 24037692, 30099830
- CTNNB1 (catenin beta 1): ExTRI2; PMID 25544767
- FOXA1 (forkhead box A1): ExTRI2; PMID 24853420
- SPP1 (secreted phosphoprotein 1): ExTRI2, TRRUST (0 up, 5 down); PMID 18537194, 19349353
- MAPK1 (mitogen-activated protein kinase 1): ExTRI2; PMID 26718891
- ANGPT1 (angiopoietin 1): ExTRI2; PMID 37847559
- EGFR (epidermal growth factor receptor): ExTRI2 (0 up, 3 down); PMID 26718891, 21159643, 22733137, 21252234
- AKT1 (AKT serine/threonine kinase 1): ExTRI2 (0 up, 2 down); PMID 26718891, 21159643
- HCN3 (hyperpolarization activated cyclic nucleotide gated potassium channel 3): ExTRI2; PMID 37733590
- CDH2 (cadherin 2): ExTRI2 (0 up, 2 down); PMID 17440068
- SCD (stearoyl-CoA desaturase): ExTRI2 (0 up, 2 down); PMID 28604762
- VEGFA (vascular endothelial growth factor A): ExTRI2, TRRUST (0 up, 2 down); PMID 19349353
- MMP9 (matrix metallopeptidase 9): ExTRI2 (0 up, 2 down); PMID 25202945, 24037692
- CCN5 (cellular communication network factor 5): ExTRI2, NTNU Curated (0 up, 3 down); PMID 17533366
- MMP2 (matrix metallopeptidase 2): ExTRI2, TRRUST (0 up, 3 down); PMID 19349353, 25202945
- BCL2L1 (BCL2 like 1): ExTRI2 (0 up, 3 down); PMID 16799960, 18972434, 15633220
- BCL2 (BCL2 apoptosis regulator): ExTRI2 (0 up, 2 down); PMID 31917611, 16799960, 18972434
- SNAI2 (snail family transcriptional repressor 2): ExTRI2; PMID 24037692
- CDH1 (cadherin 1): ExTRI2 (1 up, 1 down); PMID 24037692
- NRP1 (neuropilin 1): ExTRI2; PMID 37847559

Targets with no sign in the literature, given a negative sign by the database's default rules (2):
- STAT2 (signal transducer and activator of transcription 2): ExTRI2; PMID 31917611
- PIK3R1 (phosphoinositide-3-kinase regulatory subunit 1): ExTRI2; PMID 36817429
